Chorismate biosynthesis in Staphylococcus epidermidis (strain ATCC 35984 / DSM 28319 / BCRC 17069 / CCUG 31568 / BM 3577 / RP62A)

Class: Metabolic intermediate biosynthesis

Sub-pathway: chorismate from D-erythrose 4-phosphate and phosphoenolpyruvate
Step 2 of 7: 3-dehydroquinate synthase, gene aroB (SERP1035), UniProt Q5HP78, EC 4.2.3.4
  7-phospho-2-dehydro-3-deoxy-D-arabino-heptonate = 3-dehydroquinate + phosphate [RHEA:21968]
  Cofactors: NAD(+), Co(2+), Zn(2+)
  Location: Cytoplasm
  Evidence for the pathway: by sequence model
Step 3 of 7: 3-dehydroquinate dehydratase, gene aroD (SERP0481), UniProt Q5HQR7, EC 4.2.1.10
  3-dehydroquinate = 3-dehydroshikimate + H2O [RHEA:21096]
  Evidence for the pathway: by sequence model
Step 4 of 7: Shikimate dehydrogenase (NADP(+)), gene aroE (SERP1163), UniProt Q5HNV1, EC 1.1.1.25
  shikimate + NADP(+) = 3-dehydroshikimate + NADPH + H(+) [RHEA:17737] PMID:19215302
  Evidence for the pathway: by sequence model
Step 5 of 7: Shikimate kinase, gene aroK (SERP1103), UniProt Q5HP11, EC 2.7.1.71
  shikimate + ATP = 3-phosphoshikimate + ADP + H(+) [RHEA:13121]
  Cofactors: Mg(2+)
  Location: Cytoplasm
  Function: Catalyzes the specific phosphorylation of the 3-hydroxyl group of shikimic acid using ATP as a cosubstrate.
  Evidence for the pathway: by sequence model
Step 6 of 7: 3-phosphoshikimate 1-carboxyvinyltransferase, gene aroA (SERP1034), UniProt Q5HP79, EC 2.5.1.19
  3-phosphoshikimate + phosphoenolpyruvate => 5-O-(1-carboxyvinyl)-3-phosphoshikimate + phosphate [RHEA:21256]
  Location: Cytoplasm
  Function: Catalyzes the transfer of the enolpyruvyl moiety of phosphoenolpyruvate (PEP) to the 5-hydroxyl of shikimate-3-phosphate (S3P) to produce enolpyruvyl shikimate-3-phosphate and inorganic phosphate.
  Evidence for the pathway: by sequence model
Step 7 of 7: Chorismate synthase, gene aroC (SERP1036), UniProt Q5HP77, EC 4.2.3.5
  5-O-(1-carboxyvinyl)-3-phosphoshikimate = chorismate + phosphate [RHEA:21020]
  Cofactors: FMNH2
  Evidence for the pathway: by sequence model
